Glycolysis in Rhizobium johnstonii (strain DSM 114642 / LMG 32736 / 3841) (Rhizobium leguminosarum bv. viciae)

Class: Carbohydrate degradation

Sub-pathway: D-glyceraldehyde 3-phosphate and glycerone phosphate from D-glucose
Step 2 of 4: Glucose-6-phosphate isomerase, gene pgi (RL0504), UniProt Q1MM06, EC 5.3.1.9
  alpha-D-glucose 6-phosphate = beta-D-fructose 6-phosphate [RHEA:11816]
  Location: Cytoplasm
  Function: Catalyzes the reversible isomerization of glucose-6-phosphate to fructose-6-phosphate.
  Evidence for the pathway: by sequence model

Sub-pathway: pyruvate from D-glyceraldehyde 3-phosphate
Step 2 of 5: Phosphoglycerate kinase, gene pgk (RL4011), UniProt Q1MC31, EC 2.7.2.3
  (2R)-3-phosphoglycerate + ATP = (2R)-3-phospho-glyceroyl phosphate + ADP [RHEA:14801]
  Location: Cytoplasm
  Evidence for the pathway: by sequence model
Step 3 of 5: 2,3-bisphosphoglycerate-dependent phosphoglycerate mutase, gene gpmA (RL0179), UniProt Q1MMY4, EC 5.4.2.11
  (2R)-2-phosphoglycerate = (2R)-3-phosphoglycerate [RHEA:15901]
  Evidence for the pathway: by sequence model
Step 4 of 5: Enolase, gene eno (RL2239), UniProt Q1MH36, EC 4.2.1.11
  (2R)-2-phosphoglycerate = phosphoenolpyruvate + H2O [RHEA:10164]
  Cofactors: Mg(2+)
  Location: Cytoplasm. Secreted. Cell surface
  Evidence for the pathway: by sequence model
